Reaction: Valine + Threonine deaminase <-> Enzyme-ligand complex (SABIO-RK)

Arabidopsis thaliana: enzyme, OMR1 (Q9ZSS6). Source: Evidence for two distinct effector-binding sites in threonine deaminase by site-directed mutagenesis, kinetic, and binding experiments (PMID 11106492).
  Valine + Threonine deaminase => Enzyme-ligand complex; cofactor Pyridoxal phosphate